hsa-miR-6508-5p
Homo sapiens, miRTarBase

Content: experimentally tested microRNA to target interactions; genes are those of the organism named

Weak evidence from HITS-CLIP, PMID 19536157 (3):
- PCTP (phosphatidylcholine transfer protein)
- RPL24 (ribosomal protein L24)
- PPP1R3E (protein phosphatase 1 regulatory subunit 3E)

Weak evidence from HITS-CLIP, PMID 21572407 (1):
PPP1R3D

Weak evidence from HITS-CLIP, PMID 22927820 (1):
MED24

Weak evidence from HITS-CLIP, PMID 23313552 (5):
ATP11A, CCDC90B, RABGEF1, RAP2B, ZNF800

Weak evidence from HITS-CLIP, PMID 23824327 (9):
BBS9, FOXN3, KANSL1, LANCL3, RRM2, SEC63, SEH1L, SMIM18, YPEL1

Weak evidence from HITS-CLIP, PMID 27418678 (2):
- NFATC3 (nuclear factor of activated T cells 3)
- CLN8 (CLN8 transmembrane ER and ERGIC protein)

Weak evidence from HITS-CLIP, PMID 28735896 (1):
ZBTB34

Weak evidence from PAR-CLIP, HITS-CLIP, PMID 21572407 (2):
- ASS1 (argininosuccinate synthase 1)
- MRPS30 (mitochondrial ribosomal protein S30)

Weak evidence from PAR-CLIP, PMID 20371350 (5):
- EIF2S3 (eukaryotic translation initiation factor 2 subunit gamma)
- TEF (TEF transcription factor, PAR bZIP family member)
- TAF7 (TATA-box binding protein associated factor 7)
- TOB2 (transducer of ERBB2, 2)
- NUP50 (nucleoporin 50)

Weak evidence from PAR-CLIP, PMID 21572407 (10):
IPMK, CCNG1, TMEM97, KPNA1, NT5DC3, H2BC5, ZNF136, ABHD5, SCO1, LUZP1

Weak evidence from PAR-CLIP, PMID 22012620 (8):
CCDC169, CD59, FSIP2, HEPHL1, MDM2, NUP35, SOD2, ZKSCAN8

Weak evidence from PAR-CLIP, PMID 22100165 (6):
- HPS4 (HPS4 biogenesis of lysosomal organelles complex 3 subunit 2)
- KLHL20 (kelch like family member 20)
- LHFPL3 (LHFPL tetraspan subfamily member 3)
- NDUFV3 (NADH:ubiquinone oxidoreductase subunit V3)
- SAMD9L (sterile alpha motif domain containing 9 like)
- TRPV2 (transient receptor potential cation channel subfamily V member 2)

Weak evidence from PAR-CLIP, PMID 22291592 (1):
- EBAG9 (estrogen receptor binding site associated antigen 9)

Weak evidence from PAR-CLIP, PMID 23446348 (9):
PSAT1, GTF2A1, MTRNR2L6, RPRD2, BCL2L11, FHL2, CNOT6L, PLA2G2C, KLHL15

Weak evidence from PAR-CLIP, PMID 23592263 (3):
ZNF134 ANKRD11 ZNFX1

Weak evidence from PAR-CLIP, PMID 24398324 (4):
DDX3X, MTRNR2L10, MTRNR2L8, TMBIM6

Weak evidence from PAR-CLIP, PMID 26701625 (3):
MCL1, PEAK1, SH3RF2

Weak evidence from PAR-CLIP, PMID 27292025 (2):
AMD1, RPL13A
